# MARCKS (myristoylated alanine rich protein kinase C substrate)

Organism: Bos taurus
Source: PhosphoSitePlus regulatory sites

Modified sites with a known effect (3):
- S158 phosphorylation: KKKKKRFsFKKSFKL | domain MARCKS | process: exocytosis, induced | note: Calcium mobilization, degranulation induced and dissociation of MARCK5 from plasma membrane. | PMID 22013076
- S162 phosphorylation: KRFSFKKsFKLSGFS | domain MARCKS | process: exocytosis, induced | note: Calcium mobilization, degranulation induced and dissociation of MARCK5 from plasma membrane. | PMID 22013076
- S169 phosphorylation: SFKLSGFsFKKNKKE | domain MARCKS | process: exocytosis, induced | note: Calcium mobilization, degranulation induced and dissociation of MARCK5 from plasma membrane. | PMID 22013076

Protein type: Actin-binding; Motility/polarity/chemotaxis
UniProt: P12624
